Relations of Homo sapiens RBM12B in Comparative Toxicogenomics Database, through Pathway Commons
Pathway Commons computed the links between genes from records about chemicals. Many just mean that two genes share a chemical or a treatment in the cited papers.

RBM12B has its expression controlled by NOG [PMID 27188386].
RBM12B has its state changed by OGA.
RBM12B is affected by Arsenic [PMID 25304211]; CGP 52608 [PMID 28238834]; FR900359 [PMID 37730182]; Resveratrol [PMID 23557933]; aristolochic acid A [PMID 33212167]; atrazine [PMID 22378314]; benzo[a]pyrene [PMID 27901495]; bisphenol A [PMID 31601247]; cadmium atom [PMID 35301059]; caffeine [PMID 35688186]; coumarin [PMID 35688186]; cyclosporin A [PMID 25562108]; deguelin [PMID 33512557]; dorsomorphin [PMID 27188386]; enzyme inhibitor [PMID 23301498]; formaldehyde [PMID 20655997]; ivermectin [PMID 32959892]; leflunomide [PMID 28988120]; phenylmercury acetate [PMID 26272509, 27188386]; ribonucleotide; rotenone [PMID 33512557]; tebufenpyrad [PMID 33512557]; trichostatin A [PMID 26272509, 27188386]; urethane [PMID 28818685]; valproic acid [PMID 23179753, 26272509, 27188386, 29154799].
RBM12B is in a complex with RORA.